PRDM14 (PR/SET domain 14)
Homo sapiens, HTRIdb

Content: experimentally verified transcription factor binding to human genes, grouped by technique and paper

Chromatin Immunoprecipitation coupled with deep sequencing, PMID 20953172 (2730):
643832, A1CF, AAK1, AATF, ABAT, ABCA15P, ABCA4, ABCB5, ABCC11, ABHD10, ABHD11, ABHD12B, ABHD14A, ABHD17C, ABLIM1, ABO, ABTB2, ACADL, ACADSB, ACAP2, ACCS, ACOX3, ACP2, ACSL5, ACSM1,
ACSS2, ACTL6A, ACTL6B, ACTN1, ACTR2, ACTR3, ACVR1B, ACVR1C, ACYP2, ADAM12, ADAM17, ADAMTS12, ADAMTS15, ADAMTS17, ADAMTS18, ADAMTS2, ADAMTS3, ADAMTS5, ADAMTS6, ADAMTS9, ADAMTSL1, ADAT1, ADCY5, ADCY6, ADCY9,
ADCYAP1, ADGRL3, ADGRV1, ADIPOR2, ADIRF, ADORA2B, AFAP1, AFAP1L2, AFF3, AFG2A, AFG3L2, AGAP1, AGAP3, AGBL1, AGK, AGO2, AGPAT3, AGPAT5, AGRP, AGTR1, AHDC1, AIFM2, AIFM3, AIG1, AK4,
AK8, AKAP13, AKAP9, AKIP1, AKR1A1, AKR1C8, ALDH1A1, ALDH1A2, ALDH1A3, ALG2, ALK, ALOX12, ALOX15, ALOX5, ALPK2, ALS2CL, AMBRA1, AMER1, AMER2, AMMECR1L, AMN1, AMOT, AMOTL1, AMOTL2, AMPH,
ANGPT1, ANGPT2, ANK1, ANKRD1, ANKRD29, ANKRD6, ANKS1A, ANKS1B, ANO1, ANO10, ANO6, ANOS1, ANP32A, ANP32B, ANP32E, ANPEP, ANTXR2, ANXA10, ANXA11, ANXA2, ANXA3, AP3B1, APBB1IP, APC, APCDD1,
APH1B, APOBEC1, AQP2, AQP7, ARAF, ARF5, ARF6, ARGFX, ARHGAP15, ARHGAP21, ARHGAP28, ARHGAP30, ARHGAP31, ARHGAP33, ARHGAP44, ARHGAP6, ARHGAP8, ARHGEF10, ARHGEF10L, ARHGEF17, ARHGEF2, ARHGEF28, ARHGEF38, ARHGEF40, ARHGEF5,
ARHGEF6, ARID1A, ARID1B, ARID2, ARID3A, ARID5A, ARID5B, ARL14EP, ARL5B, ARL9, ARMC5, ARRB1, ARRDC5, ART3, ARV1, ASAP1, ASCL1, ASGR2, ASIC1, ASIC2, ASIC3, ASS1, ASTN2, ASXL1, ATAD1,
ATF7, ATN1, ATOH7, ATOSA, ATP11A, ATP11B, ATP11C, ATP13A2, ATP1B2, ATP2B4, ATP4A, ATP5F1C, ATP5F1E, ATP6V0A1, ATP6V1B1, ATP8A1, ATP8A2, ATRN, ATXN7L1, AUTS2, AVEN, AXIN2, B3GALT1, B3GNT2, B3GNT5,
B3GNT7, B4GALNT4, B4GALT1, B4GALT6, BACE2, BACH2, BAG6, BAIAP2L1, BANF2, BANP, BASP1, BAZ2A, BBS5, BCAR3, BCAS3, BCAS4, BCAT2, BCKDK, BCL11A, BCL2L1, BCL2L2, BCL6B, BCL7C, BCL9, BCOR,
BCORL1, BDH1, BDKRB2, BDNF, BEND4, BEST2, BHLHE41, BIK, BIN1, BIRC8, BLTP1, BLTP3B, BMAL1, BMF, BMP10, BMP4, BMPER, BMPR1A, BMS1, BNC2, BNIP2, BOC, BPIFA1, BPTF, BRAF,
BRCA2, BRINP1, BRINP2, BRPF1, BSG, BSND, BST2, BTAF1, BTBD16, BTC, BTF3, BTG2, BTN3A2, BUB1, C10orf95, C12orf42, C12orf43, C15orf62, C16orf78, C1orf50, C1orf94, C1QC, C1QL4, C22orf39, C6orf15,
C8orf34, CA10, CA12, CA13, CA4, CAB39L, CACHD1, CACNA1C, CACNA1D, CACNA1E, CACNA1G, CACNA1I, CACNA1S, CACNA2D2, CACNA2D3, CACNB2, CACNG3, CACNG7, CADM1, CADM4, CALCA, CALD1, CALN1, CAMK1D, CAMK2B,
CAMK2D, CAMK2N1, CAMK4, CAMSAP3, CANT1, CAP1, CAP2, CAPN10, CAPN2, CAPN9, CAPS2, CARD8, CASD1, CASP7, CASP9, CASS4, CAST, CAV3, CAVIN1, CAVIN2, CBFA2T2, CCBE1, CCDC126, CCDC13, CCDC134,
CCDC181, CCDC28B, CCDC33, CCDC50, CCDC57, CCDC6, CCDC60, CCDC85A, CCDC89, CCDC92, CCKBR, CCNE2, CCNG2, CCNYL1, CCR10, CCSER2, CD1D, CD247, CD300LG, CD34, CD40, CD58, CD6, CD9, CDA,
CDC14A, CDC14B, CDC25A, CDC25B, CDC27, CDC42BPA, CDC42BPB, CDC42BPG, CDC42EP1, CDC42EP3, CDC42EP4, CDC50B, CDCA2, CDCA4, CDCA7, CDCP1, CDCP2, CDH1, CDH10, CDH12, CDH13, CDH2, CDH23, CDH9, CDK13,
CDK14, CDK15, CDK17, CDK19, CDK5RAP1, CDK6, CDKAL1, CDKL2, CDKN2A, CDKN2AIP, CDKN2C, CDRT4, CDS2, CDX1, CDX2, CDX4, CDYL, CDYL2, CEACAM1, CEACAM21, CEBPG, CELF2, CELF4, CEP112, CEP120,
CEP128, CEP43, CERCAM, CERKL, CERS6, CERT1, CES1, CFAP221, CFAP298, CFAP299, CFAP53, CFAP58, CFAP77, CFAP95, CFL1, CHCHD10, CHCHD3, CHD1, CHD2, CHD7, CHD9, CHL1, CHMP7, CHN1, CHN2,
CHRM2, CHRM3, CHRND, CHST7, CHST9, CIMIP6, CIP2A, CKMT2, CLASP1, CLASP2, CLDN11, CLDN19, CLDN3, CLDN6, CLDN9, CLEC16A, CLEC3A, CLEC4F, CLEC7A, CLEC9A, CLIP4, CLK4, CLMN, CLMP, CLN3,
CLRN1, CLSTN2, CLUH, CLYBL, CMBL, CMSS1, CMTM2, CMTM5, CNGA3, CNN2, CNNM1, CNNM4, CNOT10, CNOT6, CNPY1, CNTN3, CNTN4, CNTN5, CNTNAP1, CNTNAP2, CNTNAP4, CNTNAP5, CNTRL, COBL, COG3,
COG5, COL1A2, COL26A1, COL2A1, COL4A1, COL4A2, COL4A6, COL9A2, COLGALT1, COLGALT2, COLQ, COMT, COMTD1, COPS7B, COPZ1, COPZ2, COQ10A, COQ6, CORO2B, CORO6, COTL1, CPA6, CPAMD8, CPEB4, CPLX1,
CPLX2, CPNE4, CPNE5, CPQ, CPS1, CPSF4L, CPSF6, CPVL, CPXM2, CRACD, CRACR2A, CRACR2B, CRCP, CREBBP, CREBZF, CRHR2, CRIP1, CRIPTO, CRISPLD1, CRK, CRLF1, CROCC, CRTAC1, CRTC3, CRYBA4,
CRYBB1, CRYM, CSAD, CSF3R, CSGALNACT1, CSHL1, CSK, CSMD1, CSMD2, CSMD3, CSN1S1, CST1, CSTPP1, CTAG1B, CTBS, CTDSP2, CTDSPL, CTNNAL1, CTNND1, CTSA, CTSV, CTTN, CUBN, CUEDC1, CUEDC2,
CWC27, CXCL2, CXXC1, CXXC4, CYB5B, CYFIP1, CYP1B1, CYP26B1, CYP26C1, CYP27C1, CYP7B1, CYRIA, CYTH1, DAAM1, DAB1, DAB2IP, DACH1, DACT1, DAOA, DAPK2, DCAF4L2, DCAF5, DCC, DCLK1, DCTN1,
DCTN4, DCTN5, DDAH1, DDAH2, DDR1, DDX43, DEFB1, DEFB115, DEFB132, DEK, DENND1A, DENND2B, DENND5B, DENND6A, DEPP1, DERA, DET1, DGCR2, DGCR6, DGKG, DGKI, DGKZ, DHRS7, DHX30, DHX32,
DHX35, DIP2B, DIP2C, DIPK1A, DIS3L2, DISP2, DIXDC1, DKK1, DKK2, DLEU7, DLG2, DLGAP1, DLGAP1-AS1, DLGAP4, DLL4, DLX1, DLX2, DLX4, DLX5, DLX6, DMD, DMRT1, DMXL2, DNAAF9, DNAH14,
DNAH2, DNAH7, DNAH8, DNAI4, DNAJB5, DNAJC1, DNAJC13, DNAJC15, DNAJC16, DNAJC6, DNMT1, DNMT3A, DOCK10, DOCK3, DOCK4, DOCK9, DOK6, DPF3, DPP10, DPYD, DPYS, DPYSL5, DR1, DRC5, DSCAML1,
DSCR4, DSEL, DTNBP1, DTX1, DUSP10, DUSP12, DUSP15, DUSP6, DYM, DYNC1I1, DYRK1A, DYRK3, DYSF, DYTN, DZIP1, E2F3, EBF1, EBF2, EBF3, EBF4, ECE1, EDA, EDDM3A, EDEM1, EED,
EEF1G, EEF2, EEFSEC, EEPD1, EFCAB12, EFHB, EFHC1, EFHC2, EFHD1, EFNA1, EFNA5, EFNB1, EFNB2, EGLN1, EGR1, EGR2, EHBP1, EHD3, EIF2S2, EIF4A3, EIF4E3, EIF4EBP2, EIF4G2, EIF4G3, ELAVL2,
ELFN1, ELL, ELL2, ELN, ELOVL2, ELOVL5, ELP1, ELP5, EMD, EMILIN2, EMILIN3, EML1, EML2, EMX2, ENAH, ENDOD1, ENO1, ENOSF1, ENOX1, ENPEP, ENTREP2, EOMES, EPB41L1, EPB41L2, EPCAM,
EPHA3, EPHA4, EPHA5, EPHA7, EPHB3, EPOP, EPPK1, EPYC, EQTN, ERBB4, ERC1, ERCC6, ERG, ERI1, ERI3, ERICH1, ERMARD, ERMP1, ESRRB, ESRRG, ESX1, ESYT2, ETV2, ETV3, ETV4,
ETV5, EVA1B, EVA1C, EVC, EVC2, EXOC2, EXOC6, EXOC6B, EXT1, EYA4, F11R, F13A1, F2RL1, FA2H, FABP3, FABP6, FADD, FAM107B, FAM110B, FAM110D, FAM111B, FAM117B, FAM131C, FAM135A, FAM13C,
FAM161A, FAM167A, FAM168A, FAM171A1, FAM171B, FAM174B, FAM180A, FAM181B, FAM184A, FAM24B, FAM3D, FAM81B, FANCA, FANCF, FANCL, FANK1, FAT1, FAT2, FBN2, FBP1, FBRS, FBXL14, FBXL6, FBXO40, FBXW11,
FBXW2, FBXW7, FCMR, FDXR, FEM1C, FEZ2, FEZF2, FFAR4, FGD4, FGF1, FGF12, FGF17, FGF20, FGF9, FGFR1, FHAD1, FHIP1A, FHIP1B, FHIP2A, FHIT, FHOD3, FIBP, FIGN, FIGNL2, FILIP1L,
FIZ1, FKBP9, FLAD1, FLRT2, FLT1, FMNL1, FMNL2, FMO1, FMO2, FNBP1, FNDC3B, FOS, FOSL1, FOSL2, FOXA1, FOXA2, FOXB1, FOXB2, FOXD1, FOXD2, FOXD3, FOXF1, FOXI1, FOXJ1, FOXK1,
FOXN3, FOXN4, FOXO1, FOXO4, FOXP1, FOXP2, FOXP4, FREM2, FRMD3, FRMD4B, FRMD5, FRMD6, FRS2, FSCN1, FSCN2, FSHR, FSTL5, FTO, FUBP3, FXR2, FXYD5, FYN, FZD10, FZD2, FZD5,
FZD7, G2E3, GAB2, GABBR2, GABRB2, GABRB3, GABRG2, GABRG3, GAD1, GAD2, GALK2, GALNT10, GALNT13, GALNT2, GALNT7, GALNTL6, GAP43, GAREM1, GAST, GATA2, GATA5, GATA6, GATAD2A, GATAD2B, GBA1,
GBF1, GBX1, GCH1, GCOM1, GDF11, GDF3, GDF6, GDF7, GDI2, GDPD1, GDPD5, GEM, GFI1B, GFOD1, GFRA1, GFRA3, GGA2, GGH, GIMAP5, GJA10, GJA3, GJB2, GJB6, GJC1, GLDC,
GLI3, GLIPR1L1, GLRA1, GLRX2, GLRX5, GLYATL1, GMDS, GMPPA, GNA14, GNAO1, GNG2, GNG3, GOLGA8A, GOLGA8B, GOLM1, GOT1, GPATCH2L, GPC1, GPC3, GPC4, GPC6, GPHN, GPR107, GPR142, GPR157,
GPR176, GPR26, GPR27, GPR50, GPR6, GPR84, GPR85, GPR87, GPRC5C, GPRIN2, GPRIN3, GRHL2, GRHL3, GRIA3, GRID2, GRIK2, GRIK4, GRIN2A, GRIN2B, GRIN2D, GRK2, GRK5, GRM1, GRM4, GRPEL1,
GSE1, GSN, GSTK1, GSTO1, GSTZ1, GTF2A2, GTF2IRD2B, GTF3C4, GTSF1, GUCY1A1, H2BC5, H3-3B, HABP2, HACD2, HACD3, HAND2, HAO2, HAPSTR1, HAS2, HBZ, HCK, HCN3, HCRTR1, HDAC11, HDAC5,
HDGF, HDHD5, HECW1, HELQ, HERC1, HERC4, HERC6, HERPUD1, HES2, HES3, HES7, HEY1, HFM1, HHAT, HHIP, HIBADH, HIPK2, HIVEP1, HKDC1, HLCS, HMBOX1, HMG20A, HMG20B, HMGA2, HMGB2,
HMGN4, HMMR, HMOX2, HNF1B, HNRNPH3, HOMER1, HOMEZ, HOOK2, HOPX, HOXA1, HOXB1, HOXB13, HOXB2, HOXB3, HOXB4, HOXB9, HOXC11, HOXC5, HOXD1, HOXD4, HP1BP3, HPCAL4, HPS5, HPSE2, HS2ST1,
HS3ST3B1, HS3ST4, HS6ST2, HS6ST3, HSD17B11, HSD17B14, HSD17B3, HSD17B4, HSD17B8, HSF2, HSF2BP, HSPBAP1, HTR4, HYDIN, IBTK, ICA1, ICAM5, ID3, IER3IP1, IER5, IER5L, IFFO1, IFI16, IFNL3, IFT22,
IFT88, IGDCC3, IGDCC4, IGF1, IGF1R, IGF2BP1, IGF2BP2, IGF2R, IGFBP2, IGFBP5, IL16, IL17RA, IL17RD, IL19, IL1RAP, IL1RAPL1, IL34, IL36RN, IL4R, IMMT, IMPACT, IMPG1, IMPG2, INAVA, INPP4B,
INSYN2A, INTS10, INTS3, INTS7, IPO5, IQCE, IQCK, IQGAP2, IQSEC3, IRF5, IRS1, ISLR2, ISOC1, ISX, ITFG1, ITGA10, ITGA11, ITGA5, ITGB5, ITK, ITLN2, ITPK1, ITPKB, ITPR2, ITPRIPL1,
ITSN1, JADE1, JAG1, JAKMIP1, JAML, JARID2, JDP2, JOSD2, JUND, JUP, KANK4, KAT2B, KAT6B, KAT7, KATNAL1, KATNBL1, KATNIP, KAZN, KBTBD12, KBTBD8, KCMF1, KCNA4, KCNA6, KCNAB3, KCNB1,
KCNB2, KCND2, KCND3, KCNH5, KCNJ15, KCNJ5, KCNK1, KCNK13, KCNK2, KCNK5, KCNMA1, KCNMB1, KCNN4, KCNQ1, KCNQ3, KCNU1, KCTD1, KCTD10, KCTD16, KCTD17, KCTD20, KCTD7, KCTD8, KDF1, KDM2B,
KDM4A, KDM4B, KDM4C, KHDRBS1, KHDRBS2, KHDRBS3, KIAA0232, KIAA0319, KIAA0513, KIAA1217, KIAA1328, KIF13B, KIF21A, KIF26B, KIF5B, KIF6, KIRREL1, KIRREL2, KIRREL3, KLF12, KLF13, KLF3, KLF9, KLHDC10, KLHL14,
KLHL15, KLHL26, KLHL35, KLHL6, KMT2A, KMT2E, KMT5A, KMT5B, KPNA3, KRT10-AS1, KRT18, KRT8, KY, LACRT, LAMA2, LAMA3, LAMB1, LAMC1, LAPTM4B, LARGE1, LARP1, LARS2, LBX1, LCOR, LCP1,
LCP2, LDB1, LDHA, LDHB, LDLRAD4, LEF1, LEKR1, LEMD2, LEMD3, LETM1, LGI1, LGR4, LHFPL1, LHFPL3, LHFPL4, LHFPL6, LHX1, LHX2, LHX5, LHX6, LIMCH1, LIMK1, LIMS1, LIMS2, LIN28A,
LINC00173, LINC00471, LINC00922, LINC01565, LINC02913, LINC03042, LINGO2, LIPC, LMAN2L, LMBRD1, LMF1, LMNB2, LMNTD1, LMO3, LMOD3, LMX1B, LNX1, LPIN3, LPP, LRAT, LRATD1, LRBA, LRCH3, LRFN1, LRFN5,
LRIG1, LRIG3, LRMDA, LRP1B, LRP2, LRP4, LRRC17, LRRC2, LRRC27, LRRC37A, LRRC37A3, LRRC3B, LRRC47, LRRC4C, LRRIQ1, LRRK1, LRRN3, LSAMP, LSM14A, LSM6, LTBP1, LTBP4, LUC7L2, LY75, LYL1,
LYN, LYPD6, LYPD6B, LYRM2, LZTS1, MACF1, MACROH2A1, MACROH2A2, MAD2L1, MAFB, MAGED1, MAGI1, MAGI2, MALL, MAMDC2, MAML2, MAML3, MAN1A1, MAN1A2, MAN1B1, MAP1A, MAP1B, MAP3K13, MAP3K14, MAP3K20,
MAP3K7, MAP3K8, MAP3K9, MAP4K3, MAP4K4, MAP6, MAP7, MAP7D1, MAP7D3, MAPK10, MAPK1IP1L, MAPK4, MAPKAPK2, MAPT, MARCO, MARVELD2, MAST4, MAT2B, MBNL2, MBNL3, MBOAT1, MBOAT2, MBP, MCC, MCM8,
MCPH1, MCTP1, MCU, MDFIC, MDGA2, MDM4, ME3, MECOM, MED12, MED27, MED6, MEF2A, MEF2D, MEGF6, MEGF8, MEGF9, MEIG1, MEIS1, MEIS2, MEIS3, MEMO1, MERTK, MESP1, MET, METTL16,
METTL8, MEX3A, MEX3B, MEX3C, MEX3D, MFAP3L, MFNG, MFSD11, MGAM, MGARP, MGAT5, MGST3, MIA2, MICAL2, MICAL3, MID1, MIDEAS, MIEF1, MINDY2, MIR205HG, MIR9-1HG, MIR99AHG, MKX, MLC1, MLIP,
MLLT10, MLLT3, MLLT6, MLPH, MLYCD, MMAA, MMP16, MMP2, MMP25, MMP9, MN1, MNT, MOB3B, MOB4, MOBP, MOGAT2, MOV10, MPDU1, MPPED2, MPZL1, MRAS, MREG, MRNIP, MRPL15, MRPL40,
MRPS28, MS4A10, MS4A5, MSC, MSGN1, MSH3, MSI1, MSL2, MSRA, MST1, MSX1, MT1E, MTA2, MTA3, MTCL3, MTHFR, MTIF3, MTMR10, MTMR3, MTSS1, MTX2, MUC20, MUCL1, MUS81, MVB12A,
MVB12B, MYBL2, MYCN, MYF5, MYF6, MYH7B, MYH9, MYL4, MYL7, MYO10, MYO16, MYO18B, MYO1B, MYO1D, MYO1E, MYO3A, MYO3B, MYO5A, MYO5C, MYO9B, MYORG, MYPN, MYRF, MYRIP, N4BP2L1,
N4BP2L2, NAALADL2, NAB2, NADK, NAF1, NALF1, NANOS3, NAP1L4, NAPB, NASP, NAT16, NAV2, NBAS, NBEA, NBEAL2, NBPF1, NBPF10, NBPF15, NBPF20, NBPF3, NCALD, NCAM1, NCEH1, NCKAP1, NCKAP5,
NCOA2, NCOA6, NDFIP1, NDUFA10, NDUFS5, NDUFV1, NECAB1, NECAP2, NECTIN1, NEGR1, NELL1, NELL2, NENF, NEUROD1, NEUROD4, NEUROG2, NEUROG3, NF1, NFAM1, NFATC1, NFATC2, NFIA, NFIC, NFIX, NFKB2,
NFKBIA, NGEF, NGF, NGFR, NHS, NIBAN1, NIBAN3, NICN1, NIN, NISCH, NKAIN2, NKAIN3, NKD1, NKRF, NKTR, NKX2-2, NKX2-3, NKX2-8, NKX3-2, NLGN1, NLK, NLN, NLRC3, NMU, NOA1,
NOC4L, NOL11, NOL4, NOLC1, NOSTRIN, NOTCH4, NOX4, NPFFR1, NPHP4, NPNT, NPR1, NPTX1, NPVF, NR1D1, NR1D2, NR2C2AP, NR2F1, NR2F2, NR3C2, NR4A1, NR6A1, NRG2, NRG3, NRP2, NRXN1,
NRXN3, NSD1, NSD3, NSUN6, NT5C2, NTAQ1, NTN1, NTN4, NTNG1, NTNG2, NTRK1, NTRK2, NUAK1, NUAK2, NUCLEOLIN, NUMA1, NUMB, NUP155, NVL, NXN, NXPH1, NXPH2, OAF, OBI1, OBP2B,
ODF2L, OFCC1, OLFM3, OLFML3, OLIG2, ONECUT1, OPCML, OPN5, OPTC, OR10AD1, OR52B2, OR56A1, OR6S1, OR9G1, ORAI2, ORAI3, OSBPL6, OSBPL8, OSTC, OTX1, OXCT1, OXGR1, OXTR, P2RX4, P2RY1,
P2RY12, P2RY14, P3H2, PABPC1L, PABPC4L, PACRG, PACS1, PADI2, PAG1, PAK5, PALLD, PALM2AKAP2, PALMD, PANK2, PAPPA, PAPPA2, PAPSS1, PAQR9, PARD3, PARN, PARP15, PARP3, PARP6, PARVA, PATJ,
PAX2, PAX3, PAX6, PAX7, PBOV1, PBX1, PCBD2, PCBP3, PCCA, PCDH17, PCDH19, PCDHB1, PCGF5, PCLAF, PCMTD2, PCNX4, PCOLCE2, PCSK5, PDCD1LG2, PDCD5, PDE10A, PDE11A, PDE1A, PDE1B, PDE3A,
PDE4D, PDE4DIP, PDE8B, PDGFB, PDGFRA, PDK4, PDX1, PDZD8, PDZRN3, PEAK1, PEAR1, PECAM1, PEX14, PGAP4, PGM1, PGM5, PHACTR1, PHACTR3, PHAF1, PHC2, PHF14, PHF19, PHF21A, PHGDH, PHKB,
PHLDB1, PHLDB2, PHLPP1, PHOX2A, PHYHIPL, PIANP, PIAS2, PICALM, PID1, PIEZO2, PIGG, PIGH, PIGL, PIK3C2G, PIK3R1, PIP4P2, PIP5K1B, PITPNC1, PITX2, PIWIL4, PKD1L1, PKHD1, PKIG, PKM, PKN3,
PKNOX2, PKP4, PLA2G6, PLAC8, PLAGL1, PLAGL2, PLAUR, PLB1, PLCB1, PLCB4, PLCE1, PLCG2, PLCH1, PLCL1, PLCL2, PLCXD2, PLCZ1, PLD1, PLEKHA5, PLEKHA7, PLEKHB1, PLEKHB2, PLEKHG3, PLEKHG5, PLGRKT,
PLK1, PLLP, PLN, PLSCR1, PLSCR4, PLXDC2, PLXNA2, PLXNA3, PLXNA4, PLXNC1, PM20D2, PMAIP1, PMF1, PML, PMP22, PNMA2, PNPLA4, POC1A, POC1B, PODXL, POLD3, POLN, POLR2H, POLR3GL, POMK,
POU2F1, POU3F1, POU3F3, POU3F4, POU4F2, POU4F3, POU5F1, POU6F2, PPA2, PPARG, PPARGC1A, PPARGC1B, PPCDC, PPEF2, PPFIA1, PPFIA4, PPFIBP1, PPFIBP2, PPIL2, PPM1H, PPM1K, PPM1N, PPP1R12A, PPP1R14A, PPP1R14C,
PPP1R1A, PPP1R3B, PPP2R2B, PPP2R2D, PPP2R3A, PPP2R5C, PPP2R5E, PPP3CA, PPP3R1, PPP4R4, PPP6R3, PRAG1, PRDM14, PRDM2, PRDM8, PRELID3A, PREX1, PREX2, PRICKLE1, PRICKLE2, PRKCA, PRKCB, PRKCE, PRKCH, PRKCI,
PRKD1, PRKG1, PRKN, PRKX, PRMT8, PROM1, PRPF6, PRR12, PRR16, PRRT3, PRTG, PRUNE2, PRXL2A, PSKH2, PSMB4, PSMD14, PSME4, PTCH1, PTF1A, PTH1R, PTH2R, PTHLH, PTK2, PTK2B, PTK7,
PTP4A2, PTPN1, PTPN14, PTPN5, PTPRD, PTPRG, PTPRJ, PTPRK, PTPRM, PTPRN2, PTPRT, PTPRU, PTS, PURA, PXK, PXN, PYGO2, PYROXD2, QDPR, QRSL1, QTMAN, RAB11A, RAB25, RAB29, RAB31,
RAB37, RABL2A, RABL2B, RAC1, RAD1, RAD51AP2, RAD51B, RAD54B, RAET1E, RAI1, RALA, RALY, RALYL, RAP1GAP2, RAPGEF1, RAPGEF5, RAPH1, RARA, RARG, RARRES2, RASA1, RASAL2, RASEF, RASGRF1, RASL11B,
RB1CC1, RBAK, RBBP6, RBFOX1, RBFOX2, RBKS, RBM17, RBM23, RBM24, RBMS1, RBMS3, RBPMS, RCAN2, RCOR2, RCSD1, RDH10, REDIC1, REEP1, REEP3, REL, RELN, RERG, RERGL, RESF1, REV3L,
RFC3, RFFL, RFTN1, RFTN2, RFX3, RFX4, RGMA, RGR, RGS16, RGS20, RGS6, RGS9, RHEB, RHOB, RHOBTB3, RHOG, RHOT1, RHOU, RIC1, RIMKLA, RIMKLB, RIMS1, RING1, RIPPLY3, RIT2,
RITA1, RNASE11, RNASE6, RNASE8, RNASE9, RNASEH2B, RNASEK, RND2, RNF130, RNF144A, RNF144B, RNF157, RNF182, RNF186, RNF19B, RNF2, RNF214, RNF216, RNF220, RNF24, RNF32, RNF4, RNF6, RNGTT, RNLS,
ROBO1, ROBO2, ROCK1, ROR1, ROR2, RORA, RORB, RP9, RPA1, RPGRIP1, RPL23AP82, RPL39L, RPS11, RPS6KA3, RPS6KC1, RPS7, RPTOR, RRAGD, RRAS, RRAS2, RREB1, RSF1, RSPO1, RSPO2, RSPO4,
RTBDN, RTF2, RTL4, RTL5, RTN2, RTN4, RTN4IP1, RTP5, RUFY2, RUNX1, RUNX1T1, RUNX2, RUNX3, RXFP1, RYR2, RYR3, S100A11, S100A16, S100A6, S100G, SACK1F, SAFB, SALL2, SALL3, SAMD12,
SAMD4A, SAMD5, SAMHD1, SANBR, SASH1, SBF2, SBSN, SCAMP1, SCAP, SCAPER, SCCPDH, SCD5, SCG2, SCG5, SCGB1A1, SCGN, SCHIP1, SCLY, SCML2, SCN8A, SCOC, SCP2, SCUBE3, SDK1, SEC11A,
SEL1L3, SELL, SEMA3C, SEMA3D, SEMA4A, SEMA5A, SEMA5B, SEMA6D, SEMG1, SENP1, SENP5, SEPHS1, SERAC1, SERINC5, SERP1, SERPINB8, SERTAD2, SETBP1, SEZ6, SFN, SFPQ, SFRP1, SFT2D3, SFTA3, SFXN1,
SFXN5, SGCZ, SGPL1, SGPP1, SGPP2, SH2D4B, SH2D6, SH3BGRL2, SH3BGRL3, SH3BP2, SH3GL1, SH3GL3, SH3PXD2A, SH3RF2, SH3RF3, SHANK2, SHFL, SHH, SHISA2, SHLD2, SHROOM1, SHROOM3, SHROOM4, SIK3, SIL1,
SIM1, SIPA1L1, SIPA1L2, SIPA1L3, SIRPA, SIRT2, SIX1, SIX3, SKA1, SKA2, SKAP1, SKAP2, SKIDA1, SKIL, SLAMF9, SLC10A6, SLC10A7, SLC11A1, SLC12A1, SLC15A4, SLC16A12, SLC1A1, SLC1A2, SLC1A4, SLC22A2,
SLC22A23, SLC24A3, SLC25A13, SLC25A30, SLC25A33, SLC25A37, SLC26A10P, SLC26A4, SLC27A4, SLC29A3, SLC29A4, SLC2A9, SLC30A4, SLC35B3, SLC35C1, SLC35D1, SLC35D3, SLC35F2, SLC35F3, SLC35F6, SLC37A3, SLC38A3, SLC38A8, SLC39A11, SLC39A7,
SLC39A8, SLC40A1, SLC44A1, SLC44A3, SLC46A1, SLC48A1, SLC4A2, SLC66A2, SLC66A3, SLC6A11, SLC6A12, SLC6A20, SLC6A7, SLC7A2, SLC7A5, SLC8A1, SLC9D1, SLCO2A1, SLCO4C1, SLCO5A1, SLFN13, SLIT3, SLITRK1, SLITRK2, SLX4IP,
SLX9, SMAD3, SMAD5, SMAD6, SMIM43, SMURF1, SMYD2, SMYD3, SNAI1, SNAP25, SNCAIP, SNRNP70, SNTB1, SNTG1, SNX13, SNX16, SNX2, SNX9, SOAT1, SOCS3, SOCS5, SOCS7, SOHLH2, SORBS1, SORCS1,
SORL1, SOST, SOWAHA, SOX12, SOX13, SOX14, SOX17, SOX2, SOX30, SOX4, SOX6, SP110, SP3, SP5, SP8, SPAG1, SPAG6, SPATA1, SPATA13, SPATA31E1, SPATS2, SPCS3, SPEF2, SPHK2, SPIN2A,
SPIRE2, SPMIP2, SPMIP3, SPMIP4, SPON1, SPP1, SPPL3, SPRED2, SPRY2, SPRYD3, SPTAN1, SPTB, SPTBN1, SPTBN2, SPTLC3, SRBD1, SREBF1, SREK1, SRF, SRGAP1, SRGAP3, SRL, SRRM1, SSH3, SSR2,
ST14, ST18, ST3GAL1, ST6GAL1, ST6GALNAC3, ST6GALNAC6, ST8SIA4, STAG1, STAG2, STAP2, STARD13, STARD3, STEAP3, STIM1, STIM2, STK24, STK31, STK39, STMN1, STN1, STON1, STON2, STOX2, STUM, STX12,
STX16, STX18, STX2, STX8, STXBP2, STXBP4, STXBP5L, STXBP6, SUDS3, SUFU, SUGCT, SUGP2, SULF1, SULF2, SULT1B1, SUN2, SUOX, SUPT3H, SUSD3, SV2C, SVIL, SVIP, SVOPL, SYBU, SYCP2L,
SYNDIG1, SYNPR, SYT2, SYT7, SYTL4, SZRD1, SZT2, TAAR5, TACC2, TACR1, TACR2, TACSTD2, TAF15, TAF3, TAFA2, TAFA3, TAFA4, TAL1, TANC1, TANGO6, TARBP1, TASOR, TAX1BP1, TBC1D1, TBC1D16,
TBC1D19, TBC1D20, TBC1D31, TBC1D8, TBC1D9, TBCC, TBL1X, TBL1XR1, TBL2, TBR1, TBX15, TBX22, TBX3, TBX5, TBXAS1, TCAF1, TCEA3, TCEAL9, TCF12, TCF4, TCF7L1, TCF7L2, TCHP, TCL1A, TCL6,
TCP11, TCP11L1, TCP11L2, TDRD1, TDRD3, TEAD1, TEAD3, TECRL, TECTB, TEKT5, TENM2, TENM3, TENM4, TENT5B, TESC, TET2, TEX14, TEX264, TEX56P, TFAP2A, TFAP2B, TFAP2D, TFAP2E, TFDP3, TFRC,
TGFA, TGIF1, TGIF2, THBS3, THEM5, THOC1, THRA, THRB, THSD4, THSD7B, THUMPD2, TIAM1, TIGAR, TIGD2, TIGD6, TIMP3, TINAGL1, TIPIN, TIPRL, TLE1, TLL2, TLN1, TLN2, TLR5, TLX2,
TLX3, TMBIM6, TMCO4, TMEM123, TMEM131, TMEM131L, TMEM132E, TMEM139, TMEM144, TMEM14A, TMEM14EP, TMEM181, TMEM183A, TMEM200B, TMEM216, TMEM220, TMEM236, TMEM255A, TMEM256, TMEM260, TMEM39B, TMEM41A, TMEM41B, TMEM62, TMEM68,
TMEM71, TMEM74, TMEM88, TMOD3, TMPRSS11B, TMT1A, TMTC1, TMTC2, TNFRSF10B, TNFRSF19, TNFRSF21, TNFSF12, TNFSF4, TNFSF8, TNKS2, TNPO2, TNR, TNRC18, TNRC6B, TNS1, TNS3, TNS4, TOM1L1, TOMM34, TOMM7,
TOP1, TOP2A, TOPORS, TOX, TOX3, TP53AIP1, TP63, TPK1, TRADD, TRAF2, TRAF3IP3, TRAF5, TRAPPC3, TRAPPC8, TRAPPC9, TRARG1, TRDN, TREM1, TRERF1, TRH, TRHDE, TRIL, TRIM2, TRIM38, TRIM41,
TRIM44, TRIM48, TRIM59, TRIM67, TRIM71, TRIM9, TRIO, TRIP4, TRIT1, TRMT44, TRMT9B, TRPC1, TRPC4AP, TRPC7, TSC22D1, TSC22D4, TSGA10, TSGA10IP, TSHZ3, TSLIG1, TSN, TSPAN1, TSPAN14, TSPAN15, TSPAN18,
TSPAN5, TSPAN9, TSPOAP1, TSTD2, TTC1, TTC3, TTC39B, TTC4, TTC7A, TTC9, TTI1, TTLL5, TTLL9, TTPA, TTYH3, TUBA4A, TUBE1, TUSC3, TXN2, TXNDC2, TXNRD1, TYMSOS, TYW1, U2AF1, UAP1L1,
UBD, UBE2E1, UBE2E2, UBE2G1, UBE2H, UBE2I, UBE2J1, UBE2K, UBE2W, UBE3A, UBE3D, UBXN10, UCP2, UFM1, UGDH, UHRF2, ULK4, UNC119B, UNC45B, UNC5A, UNC5B, UNC5C, UNC5D, UNC80, UPF2,
UPK1A, UPP2, UQCR10, URM1, USP18, USP21, USP24, USP25, USP3, USP44, USP47, USP49, USP50, USP53, UST, UTP14A, UTP4, UTRN, VAMP8, VARS1, VARS2, VASH2, VAT1L, VAV3, VAX1,
VBP1, VCAN, VEPH1, VPS13B, VPS36, VPS37B, VPS52, VPS8, VRTN, VTI1A, VWA3B, VXN, WAC, WBP4, WDR25, WDR41, WDR43, WDR59, WDR70, WDR72, WDR86, WEE1, WLS, WNT2, WNT3,
WNT3A, WNT5B, WNT8A, WWC1, WWC2, WWOX, WWTR1, XKR4, XKR5, XKR6, XKR7, XPO4, XYLT1, YAF2, YAP1, YPEL2, YTHDC1, YTHDF2, YWHAQ, YWHAZ, ZBED10P, ZBTB10, ZBTB14, ZBTB16, ZBTB17,
ZBTB33, ZBTB5, ZBTB7B, ZBTB8A, ZC3H11A, ZC3H12C, ZC3H15, ZC3H6, ZCCHC12, ZCCHC13, ZCCHC24, ZCCHC3, ZCCHC7, ZCWPW1, ZDBF2, ZDHHC14, ZEB1, ZEB2, ZFAND3, ZFAT, ZFHX3, ZFHX4, ZFP37, ZFP62, ZFP64,
ZFP90, ZFR, ZFYVE16, ZFYVE28, ZHX2, ZHX3, ZIC2, ZIC4, ZIC5, ZMAT4, ZMIZ1, ZMYM2, ZMYM6, ZMYND8, ZNF117, ZNF14, ZNF154, ZNF184, ZNF213, ZNF219, ZNF23, ZNF277, ZNF280C, ZNF341, ZNF343,
ZNF365, ZNF385A, ZNF385B, ZNF416, ZNF423, ZNF429, ZNF433, ZNF436, ZNF436-AS1, ZNF438, ZNF440, ZNF460, ZNF484, ZNF503, ZNF518B, ZNF521, ZNF532, ZNF554, ZNF578, ZNF592, ZNF606, ZNF607, ZNF608, ZNF609, ZNF611,
ZNF629, ZNF644, ZNF649, ZNF660, ZNF665, ZNF675, ZNF682, ZNF708, ZNF709, ZNF710, ZNF717, ZNF718, ZNF74, ZNF740, ZNF746, ZNF750, ZNF763, ZNF771, ZNF777, ZNF787, ZNF800, ZNF804B, ZNF823, ZNF827, ZNF93,
ZNRF2, ZPLD1, ZSCAN1, ZSCAN2, ZSCAN9
